IAA-N-Glc (cpd25734) in ModelSEED biochemistry

formula C16H18NO7, charge -1, mass 337.0; SMILES O=C([O-])Cc1cn([C@@H]2O[C@H](CO)[C@@H](O)[C@H](O)[C@H]2O)c2ccccc12; InChIKey MVSQEPAOMLRIRW-YMILTQATSA-M

Synonyms: IAA-N-beta-D-glucose; IAA-N-glucose; N-beta-D-glucopyranosol IAA; N-beta-D-glucopyranosyl IAA; N-beta-D-glucopyranosyl indole-3-acetate; N-beta-D-glucosyl-(indol-3-yl)acetate; indole-3-acetyl-N-beta-D-glucose

MetaCyc CPD-9567

Formed in:
- Indoleacetate + Glucosylated-Glucose-Acceptors <=> IAA-N-Glc + Non-Glucosylated-Glucose-Acceptors (rxn25354, EC 2.4.1.-)
- H2O + IAA-Asp-N-Glc <=> L-Aspartate + IAA-N-Glc (rxn25355, EC 3.5.1.-)
- H2O + IAA-Glu-N-Glc <=> L-Glutamate + IAA-N-Glc (rxn25356, EC 3.5.1.-)
- Indoleacetate + Glucosylated-Glucose-Acceptors <=> IAA-N-Glc (rxn43052)